laub1 (SBML model, repository ICB-DCM/solverstudy)

Organism: Dictyostelium discoideum

Compartments: Extracellular (size 1) GO:0005576; Intracellular (size 1) GO:0005623

Species
- Ex_cAMP [Extracellular]: symbol species_0; initial 0; CHEBI:17489; KEGG C00575
- In_cAMP [Intracellular]: symbol species_1; initial 1; CHEBI:17489; KEGG C00575
- PKA [Intracellular]: symbol species_2; initial 1; UniProt P34099 pkaC; InterPro IPR002373
- REGA [Intracellular]: symbol species_3; initial 2.5; InterPro IPR000396
- ACA [Intracellular]: symbol species_4; initial 1.4; InterPro IPR008172
- CAR1 [Intracellular]: symbol species_5; initial 1.5; UniProt P13773 carA-1; InterPro IPR000848
- ERK2 [Intracellular]: symbol species_6; initial 1.6; InterPro IPR008349; UniProt P28482 MAPK1

Reactions
1. k1: (nothing) => ACA [Intracellular]
   modifier: ERK2 [Intracellular] (raises the rate)
   rate = compartment_1 * parameter_0 * species_6
   GO:0004707, GO:0007190
2. k2: ACA [Intracellular] => (nothing)
   rate = compartment_1 * parameter_1 * species_4
   GO:0007194
3. k11: (nothing) => Ex_cAMP [Extracellular]
   modifier: ACA [Intracellular] (raises the rate)
   rate = compartment_0 * parameter_10 * species_4
   GO:0004016
4. k12: Ex_cAMP [Extracellular] => (nothing)
   rate = compartment_0 * parameter_11 * species_0
   GO:0006198
5. k13: (nothing) => CAR1 [Intracellular]
   modifier: Ex_cAMP [Extracellular] (raises the rate)
   rate = compartment_1 * parameter_12 * species_0
   GO:0001646
6. k14: CAR1 [Intracellular] => (nothing)
   modifier: PKA [Intracellular] (raises the rate)
   rate = compartment_1 * parameter_13 * species_5 * species_2
   EC 2.7.11.1, GO:0004672
7. k3: (nothing) => PKA [Intracellular]
   modifier: In_cAMP [Intracellular] (raises the rate)
   rate = compartment_1 * parameter_2 * species_1
   GO:0001646, GO:0032147
8. k4: PKA [Intracellular] => (nothing)
   rate = compartment_1 * parameter_3 * species_2
   GO:0006469
9. k5: (nothing) => ERK2 [Intracellular]
   modifier: CAR1 [Intracellular] (raises the rate)
   rate = compartment_1 * parameter_4 * species_5
   GO:0045860
10. k6: ERK2 [Intracellular] => (nothing)
   modifier: PKA [Intracellular] (raises the rate)
   rate = compartment_1 * parameter_5 * species_6 * species_2
   GO:0004672
11. k7: (nothing) => REGA [Intracellular]
   rate = compartment_1 * parameter_6
12. k8: REGA [Intracellular] => (nothing)
   modifier: ERK2 [Intracellular] (raises the rate)
   rate = compartment_1 * parameter_7 * species_3 * species_6
   GO:0004707
13. k9: (nothing) => In_cAMP [Intracellular]
   modifier: ACA [Intracellular] (raises the rate)
   rate = compartment_1 * parameter_8 * species_4
   GO:0004016, GO:0030819
14. k10: In_cAMP [Intracellular] => (nothing)
   modifier: REGA [Intracellular] (raises the rate)
   rate = compartment_1 * parameter_9 * species_1 * species_3
   GO:0004115

Parameters
parameter_0 (k1) = 1.4; parameter_1 (k2) = 0.9; parameter_10 (k11) = 0.6; parameter_11 (k12) = 3.1; parameter_12 (k13) = 33; parameter_13 (k14) = 4.5; parameter_2 (k3) = 2.5; parameter_3 (k4) = 1.5; parameter_4 (k5) = 0.6; parameter_5 (k6) = 0.8; parameter_6 (k7) = 2; parameter_7 (k8) = 1.3
parameter_8 (k9) = 0.29; parameter_9 (k10) = 1